Reaction: nitrite + H(+) + fumarate = 2-nitrobutanedioate
Mass and charge balanced.
Compounds:
- nitrite (MNXM107; chebi:16301), NO2, charge -1, SMILES O=N[O-]
- H(+) (MNXM1; mnx:PROTON), H, charge 1, SMILES [H+]
- fumarate (MNXM737340; chebi:29806), C4H2O4, charge -2, SMILES O=C([O-])/C=C/C(=O)[O-]
- 2-nitrobutanedioate (MNXM1373033; chebi:180682), C4H3NO6, charge -2, SMILES O=C([O-])C[C@@H](C(=O)[O-])[N+](=O)[O-]

The same reaction in each source database:
- KEGG: (2S)-2-Nitrobutanedioate <=> Fumarate + Nitrite
- MetaCyc: 2-nitrobutanedioate => fumarate + nitrite + H+
- Rhea: 2-nitrobutanedioate = fumarate + nitrite + H(+)

Names: 2-nitrobutanedioate lyase (fumarate-forming); nitrosuccinate lyase
EC numbers: 4.3.99.5 (nitrosuccinate lyase)
Source identifiers: KEGG R12947, MetaCyc RXN-22527, Rhea 69044
MetaNetX MNXR201204
